LINC02869 (Homo sapiens): relations recorded in Comparative Toxicogenomics Database

LINC02869 is affected by sodium arsenite [PMID 34032870].